Protein: ELF3 (E74 like ETS transcription factor 3)
Species: Homo sapiens
Database: PhosphoSitePlus regulatory sites
Protein type: DNA-binding; Motility/polarity/chemotaxis; Transcription factor
UniProt: P78545

Modified sites with a known effect (2):
- S68 phosphorylation: GEQPQFWsKTQVLDW | domain SAM_PNT | function: intracellular localization | process: cell growth, induced; transcription, induced | note: nuclear localization, NOTCH3 expression | PMID 26977885
- S207 phosphorylation: GTGASRSsHSSDSGG | function: protein stabilization; ubiquitination; phosphorylation | process: transcription, induced; cell growth, altered | PMID 17491012
